Reaction: hydroxyphenyl-4,2-bis-thiazolinyl-[PchF non-ribosomal peptide synthase] + H(+) + NADPH = N-desmethyl-pyochelin-[PchF non-ribosomal peptide synthase] + NADP(+)
Mass and charge balanced.
Compounds:
- hydroxyphenyl-4,2-bis-thiazolinyl-[PchF non-ribosomal peptide synthase] (MNXM11166; metacycM:Hydroxyphenyl-bis-thiazolinyl-PchF), C27H35N5O10PS3*2, charge -1, SMILES [*]N[C@@H](COP(=O)([O-])OCC(C)(C)[C@@H](O)C(=O)NCCC(=O)NCCSC(=O)[C@@H]1CSC([C@H]2CSC(C3=CC=CC=C3O)=N2)=N1)C([*])=O
- H(+) (MNXM1; mnx:PROTON), H, charge 1, SMILES [H+]
- NADPH (MNXM738702; chebi:57783), C21H26N7O17P3, charge -4, SMILES NC(=O)C1=CN([C@@H]2O[C@H](COP(=O)([O-])OP(=O)([O-])OC[C@H]3O[C@@H](N4C=NC5=C4N=CN=C5N)[C@H](OP(=O)([O-])[O-])[C@@H]3O)[C@@H](O)[C@H]2O)C=CC1
- N-desmethyl-pyochelin-[PchF non-ribosomal peptide synthase] (MNXM11167; metacycM:N-desmethyl-pyochelin-PchF), C27H37N5O10PS3*2, charge -1, SMILES [*]N[C@@H](COP(=O)([O-])OCC(C)(C)[C@@H](O)C(=O)NCCC(=O)NCCSC(=O)[C@@H]1CS[C@H]([C@H]2CSC(C3=CC=CC=C3O)=N2)N1)C([*])=O
- NADP(+) (MNXM5; chebi:58349), C21H25N7O17P3, charge -3, SMILES NC(=O)C1=CC=C[N+]([C@@H]2O[C@H](COP(=O)([O-])OP(=O)([O-])OC[C@H]3O[C@@H](N4C=NC5=C4N=CN=C5N)[C@H](OP(=O)([O-])[O-])[C@@H]3O)[C@@H](O)[C@H]2O)=C1

The same reaction in each source database:
- MetaCyc: hydroxyphenyl-4,2-bis-thiazolinyl-[PchF non-ribosomal peptide synthase] + NADPH + H+ => N-desmethyl-pyochelin-[PchF non-ribosomal peptide synthase] + NADP+
- ModelSEED: NADPH + H+ + CPD-12089 = NADP + CPD-12090

Names: RXN-11121.c

Source identifiers: MetaCyc RXN-11121, ModelSEED rxn21413
MetaNetX MNXR116716
